Automatic matches of the figure's words to Homo sapiens gene names (unchecked): TBCE, IPPK, PPIP5K1

Caption: Synthesis of inositol pyrophosphates (InsPPs) in yeast cells, starting from InsP3. Responsible enzymes are indicated for each step. Blue dots indicate a phosphoryl group and pairs of red dots a pyrophosphoryl group on the inositol ring.
Paper: Phosphate Homeostasis − A Vital Metabolic Equilibrium Maintained Through the INPHORS Signaling Pathway. Sisley Austin, et al. Front Microbiol. 2020;11:1367. PMC7381174, FIGURE 3
Pathway figure: Synthesis of inositol pyrophosphates (InsPPs) in yeast cells, starting from InsP3
